8-Hydroxy-2'-Deoxyguanosine
Aquarana catesbeiana, Comparative Toxicogenomics Database, MeSH D000080242

Effects on cell and tissue processes:
- [cyanoginosin LR affects cellular response to DNA damage stimulus] which results in increased abundance of 8-Hydroxy-2'-Deoxyguanosine, in Intestines (PMID 34863901)
- [cyanoginosin LR results in increased detection of oxidative stress] which results in increased abundance of 8-Hydroxy-2'-Deoxyguanosine, in Intestines (PMID 34863901)
